KEGG database illustration of the MAP kinase pathway
Potential Breast Anticancer Drug Targets Revealed by Differential Gene Regulatory Network Analysis and Molecular Docking: Neoadjuvant Docetaxel Drug as a Case Study. Adel Aloraini, et al. Cancer Inform. 2018;17:1176935118755354. PMC5808968, F1

KEGG database illustration of the MAP kinase pathway. Family-to-family interactions are indicated, eg, the FGF (22 genes) and FGFR (4 genes) families, without indication of their gene-to-gene interaction makeup. FGF indicates fibroblast growth factor; FGFR, fibroblast growth factor receptor.

Text mining of the figure suggests these Homo sapiens genes: NGF, BDNF, EGF, EGFR
